# Atractyloside E
KEGG compound C17862

Properties
- Formula: C32H54O16
- Exact mass: 694.3412
- Mol weight: 694.76

Cross-references
- PubChem: 163311863
